Pathway figure: ARs and second messengers signalling pathway activated by extracellular adenosine
Paper: Clostridioides difficile meets the adenosine system: the art of manipulating host homeostasis. Katia Fettucciari, et al. J Biomed Sci. 2025;32(NA). PMC12255077, F2
Possible Homo sapiens genes, matched automatically to the figure's text: ADRA2A, ADRA2B, ADORA3, GNAS, GNAL, GNAO1, GNAI1, GNAI2, GNAI3, GNAT1, GNAT2, GNAT3, GNAZ, PRKAR1A, PRKAR1B, PRKAR2A, PRKAR2B, PRKACA, PRKACB, PRKACG, AKT1, AKT2, AKT3, PLCB1, PLCB2, PLCB3, PLCB4, PRRT2, PRKCA, PRKCB, PRKCD, PRKCE, PRKCG, PRKCH, PRKCI, PRKCQ, PRKCZ, PRKD3, EPHB2, MAPK1, MAPK3, SGSM3, MAK, ALPK3, MAPK11, MAPK12, MAPK13, MAPK14, MAPK8, MAPK9, MAPK10, CRK, AIMP2, GRAP2, AHSA1, POLDIP2, ADRA1D, IGKV2D-29, APRT, MFAP1, HSPG2, PLCE1, PLCZ1, PLCD1, PLCD3, PLCD4, PLCG1, PLCG2, LONP1, CAMP

Caption: ARs and second messengers signalling pathway activated by extracellular adenosine. Each of the four ARs is characterized by the activation of characteristic signal pathways that define the quality of the cellular response. Some common molecules stimulated by ADO are, activation of MAPKs such as p38, ERK1/2, stimulation of increased intracellular Ca2+ levels, cAMP activation, and activation of PKC and activation or inhibition of PKA. Of course, the final outcomes of AR activation depend on the interaction of the signaling pathways and the type of cell involved and its state. "Created in BioRender https://BioRender.com/b01cpt5"
